Curated chemical-gene interactions, Comparative Toxicogenomics Database
Organism: Gallus gallus

Interactions in context:
- the compound inhibits the reaction [[6-fluorotestosterone co-treated with Norgestrel] binds to and results in increased activity of AR protein] (PMID 33049310)
- the compound binds to and results in increased activity of ESR1 protein (PMID 33049310)

Compound: 2,4,5-trichlorophenol (MeSH C009534)
